TIGIT: innate immunity interactions
Curated in InnateDB. Organism: Homo sapiens.

TIGIT interacts with ARRB2 (physical association). unspecified method, PMID 24817116; coimmunoprecipitation, epithelial cell, embryonic kidney cell line, PMID 24817116
TIGIT interacts with INPP5D (physical association). coimmunoprecipitation, epithelial cell, embryonic kidney cell line, PMID 24817116